SIPA1
Organism: Homo sapiens
Identifier: Q96FS4
Protein name: Signal-induced proliferation-associated protein 1

Regulation collected from pathway and interaction resources:
- Signalling regulators without a cited paper, each inhibits SIPA1: AFDN, TERF2IP [KEGG]; RAP1A [KEGG, Wang]; RAP1B [Wang]
- Binding partners, no direction known: CDKN1A [InnateDB, Lit-BM-17; PMID 21988832]; DLG4 [CA1, Cui2007, Wang; PMID 12059963]

Intercellular roles and location: intracellular